Acceptor
KEGG compound C00028
Also called: Hydrogen-acceptor; A; Oxidized donor

[Reactions]
  Oxygen + 6-Hydroxynicotinate + Reduced acceptor <=> 2,5-Dihydroxypyridine + CO2 + Acceptor + H2O (R00047, EC 1.14.99.-)
  Prostaglandin H2 + Acceptor + H2O <=> Prostaglandin G2 + Reduced acceptor (R00073, EC 1.14.99.1)
  Acceptor + 2 Nitric oxide + 2 H2O <=> Reduced acceptor + 2 Nitrite (R00280, EC 1.7.2.1)
  Acceptor + NADPH + H+ <=> Reduced acceptor + NADP+ (R00282, EC 1.6.99.1)
  Acceptor + Ammonia + H2O + 2 Orthophosphate + 2 ADP <=> Hydroxylamine + Reduced acceptor + 2 ATP + 2 H2O (R00283, EC 1.3.7.8, 1.3.99.15)
  Acceptor + Ammonia + H2O <=> Hydroxylamine + Reduced acceptor (R00284, EC 1.7.99.1)
  (R)-Lactate + Acceptor <=> Pyruvate + Reduced acceptor (R00297, EC 1.1.99.6)
  (S)-2-Hydroxyglutarate + Acceptor <=> 2-Oxoglutarate + Reduced acceptor (R00298, EC 1.1.99.2)
  Acetaldehyde + Acceptor + H2O <=> Acetate + Reduced acceptor (R00326, EC 1.2.99.6)
  Glycine + 2 Acceptor <=> Cyanide ion + CO2 + 2 Reduced acceptor + H+ (R00374, EC 1.4.99.5)
  Succinate + Acceptor <=> Fumarate + Reduced acceptor (R00412, EC 1.3.99.-)
  Glycolate + Acceptor <=> Glyoxylate + Reduced acceptor (R00476, EC 1.1.99.14)
  Aldehyde + Acceptor + H2O <=> Carboxylate + Reduced acceptor (R00544, EC 1.2.99.6, 1.2.99.7)
  N-Methyl-L-glutamate + Acceptor + H2O <=> L-Glutamate + Formaldehyde + Reduced acceptor (R00609, EC 1.5.99.5)
  Aldehyde + Acceptor + H2O <=> Fatty acid + Reduced acceptor (R00638, EC 1.2.99.6, 1.2.99.7)
  Primary alcohol + Acceptor <=> Aldehyde + Reduced acceptor (R00639, EC 1.1.99.20)
  2 Ascorbate + Acceptor <=> 2 Monodehydroascorbate + Reduced acceptor (R00645, EC 1.14.-.-)
  Nitrite + Acceptor + H2O <=> Nitrate + Reduced acceptor (R00798, EC 1.7.99.-)
  Sucrose + Acceptor <=> 3-Ketosucrose + Reduced acceptor (R00808, EC 1.1.99.13)
  Sulfite + Acceptor + AMP <=> Adenylyl sulfate + Reduced acceptor (R00860, EC 1.8.99.2)
  Uracil + Acceptor + H2O <=> Barbiturate + Reduced acceptor (R00976, EC 1.17.99.4)
  Choline + Acceptor <=> Betaine aldehyde + Reduced acceptor (R01025, EC 1.1.99.1)
  Glycerol + Acceptor <=> Glycerone + Reduced acceptor (R01045, EC 1.1.99.22)
  Palmitoyl-CoA + Acceptor <=> trans-Hexadec-2-enoyl-CoA + Reduced acceptor (R01282)
  4-Hydroxybenzoate + Acceptor + H2O <=> 4-Hydroxybenzaldehyde + Reduced acceptor + Oxygen (R01303, EC 1.14.99.-)
  4-Methoxybenzoate + Reduced acceptor + Oxygen <=> 4-Hydroxybenzoate + Formaldehyde + Acceptor + H2O (R01306, EC 1.14.99.15)
  alpha-Amino acid + H2O + Acceptor <=> 2-Oxo acid + Ammonia + Reduced acceptor (R01342, EC 1.4.99.6)
  Thymine + Acceptor + H2O <=> 5-Methylbarbiturate + Reduced acceptor (R01413, EC 1.17.99.4)
  Cellobiose + Acceptor <=> Cellobiono-1,5-lactone + Reduced acceptor (R01443, EC 1.1.99.18)
  3-Hydroxybenzoate + Reduced acceptor + Oxygen <=> 2,3-Dihydroxybenzoate + Acceptor + H2O (R01508, EC 1.14.99.23)
  Arachidonate + Reduced acceptor + 2 Oxygen <=> Prostaglandin H2 + Acceptor + H2O (R01599, EC 1.14.99.1)
  Lactose + Acceptor <=> 3-Ketolactose + Reduced acceptor (R01680, EC 1.1.99.13)
  L-Sorbose + Acceptor <=> 5-Dehydro-D-fructose + Reduced acceptor (R01696, EC 1.1.99.12)
  D-Sorbitol + Acceptor <=> L-Sorbose + Reduced acceptor (R01697, EC 1.1.99.21)
  D-Gluconic acid + Acceptor <=> 2-Keto-D-gluconic acid + Reduced acceptor (R01742, EC 1.1.99.3)
  Androstenedione + Reduced acceptor + Oxygen <=> Testololactone + Acceptor + H2O (R01833, EC 1.14.99.12)
  5alpha-Androstane-3,17-dione + Acceptor <=> Androstenedione + Reduced acceptor (R01834, EC 1.3.99.5)
  RCH2NH2 + H2O + Acceptor <=> Aldehyde + Ammonia + Reduced acceptor (R01854)
  Spermidine + Acceptor + H2O <=> 1,3-Diaminopropane + 4-Aminobutyraldehyde + Reduced acceptor (R01915, EC 1.5.99.6)
  L-Pipecolate + Acceptor <=> (S)-2,3,4,5-Tetrahydropyridine-2-carboxylate + Reduced acceptor (R02206, EC 1.5.99.3)
  Progesterone + Reduced acceptor + Oxygen <=> Testosterone acetate + Acceptor + H2O (R02212, EC 1.14.99.4)
  Progesterone + [Reduced NADPH---hemoprotein reductase] + Oxygen <=> 11alpha-Hydroxyprogesterone + [Oxidized NADPH---hemoprotein reductase] + H2O (R02214, EC 1.14.14.197)
  5beta-Pregnane-3,20-dione + Acceptor <=> Progesterone + Reduced acceptor (R02215, EC 1.3.99.6)
  Cyclohexanone + Acceptor <=> Cyclohex-2-enone + Reduced acceptor (R02234, EC 1.3.99.14)
  Ecdysone + Reduced acceptor + Oxygen <=> 20-Hydroxyecdysone + Acceptor + H2O (R02374, EC 1.14.99.22)
  Phenethylamine + H2O + Acceptor <=> Phenylacetaldehyde + Ammonia + Reduced acceptor (R02612, EC 1.4.9.2)
  3-Oxo-5beta-steroid + Acceptor <=> 3-Oxo-Delta4-steroid + Reduced acceptor (R02642, EC 1.3.99.6)
  3-Oxo-5alpha-steroid + Acceptor <=> 3-Oxo-Delta4-steroid + Reduced acceptor (R02643, EC 1.3.99.5)
  2-Methylpropanoyl-CoA + Acceptor <=> 2-Methylprop-2-enoyl-CoA + Reduced acceptor (R02661, EC 1.3.8.1, 1.3.8.5)
  Nicotine + Acceptor + H2O <=> (S)-6-Hydroxynicotine + Reduced acceptor (R02860, EC 1.5.99.4)
  2-Furoyl-CoA + Acceptor + H2O <=> S-(5-Hydroxy-2-furoyl)-CoA + Reduced acceptor (R02987, EC 1.3.99.8)
  4-Pyridoxate + Acceptor <=> 2-Methyl-3-hydroxy-5-formylpyridine-4-carboxylate + Reduced acceptor (R02993, EC 1.1.99.42)
  Estradiol-17beta + Reduced acceptor + Oxygen <=> 6beta-Hydroxy-17beta-estradiol + Acceptor + H2O (R03086, EC 1.14.99.11)
  (R)-Pantolactone + Acceptor <=> Dihydro-4,4-dimethyl-2,3-furandione + Reduced acceptor (R03156, EC 1.1.99.27)
  (S)-2-Methylbutanoyl-CoA + Acceptor <=> 2-Methylbut-2-enoyl-CoA + Reduced acceptor (R03172, EC 1.3.8.1, 1.3.8.5)
  2 Monodehydroascorbate + Acceptor <=> 2 Dehydroascorbate + Reduced acceptor (R03185)
  Uroporphyrinogen III + Acceptor <=> Uroporphyrin III + 6 H+ + Reduced acceptor (R03195)
  2-Hydroxypyridine + Reduced acceptor + Oxygen <=> 2,5-Dihydroxypyridine + Acceptor + H2O (R03206, EC 1.14.99.26)
  3-Hydroxycyclohexanone + Acceptor <=> Cyclohexane-1,3-dione + Reduced acceptor (R03212, EC 1.1.99.26)
  L-Galactono-1,4-lactone + Acceptor <=> D-Galacturonolactone + Reduced acceptor (R03257)
  4-Hydroxy-2-quinolinecarboxylic acid + Reduced acceptor + Oxygen <=> 7,8-Dihydro-7,8-dihydroxykynurenate + Acceptor (R03441, EC 1.14.99.2)
  Phylloquinone + Reduced acceptor + Oxygen <=> Vitamin K1 epoxide + Acceptor + H2O (R03510, EC 1.14.99.20)
  Reduced acceptor + Hydrogen peroxide <=> Acceptor + 2 H2O (R03532, EC 1.11.1.21, 1.11.1.7)
  Sulfur + Reduced acceptor <=> Hydrogen sulfide + Acceptor (R03533)
  Chloric acid + Reduced acceptor <=> Chlorous acid + Acceptor + H2O (R03575, EC 1.97.1.1)
  Hydrogen selenide + 3 Acceptor + 3 H2O <=> Selenite + 3 Reduced acceptor + 2 H+ (R03597, EC 1.8.99.-)
  L-Selenocysteine + Reduced acceptor <=> Hydrogen selenide + L-Alanine + Acceptor (R03599, EC 4.4.1.16)
  2-Quinolinecarboxylic acid + Acceptor + H2O <=> 4-Hydroxy-2-quinolinecarboxylic acid + Reduced acceptor (R03687, EC 1.3.99.18)
  11beta,21-Dihydroxy-3,20-oxo-5beta-pregnan-18-al + Acceptor <=> Aldosterone + Reduced acceptor (R03714)
  Desmosterol + Acceptor <=> 7-Dehydrodesmosterol + Reduced acceptor (R03724)
  Thyroxine + Reduced acceptor <=> Triiodothyronine + Iodide + Acceptor + H+ (R03734, EC 1.21.99.4)
  3-Oxosteroid + Acceptor <=> 3-Oxo-Delta1-steroid + Reduced acceptor (R03748, EC 1.3.99.4)
  (S)-Mandelate + Acceptor <=> alpha-Oxo-benzeneacetic acid + Reduced acceptor (R03793, EC 1.1.99.31)
  Latia luciferin + Reduced acceptor + 2 Oxygen <=> Oxidized Latia luciferin + hn + Formate + Acceptor + CO2 + H2O (R03907, EC 1.14.99.21)
  Pantothenate + 2 Reduced acceptor <=> Pantothenol + 2 Acceptor + H2O (R03927)
  beta-Cyclopiazonate + Acceptor <=> Cyclopiazonic acid + Reduced acceptor (R04080, EC 1.21.99.1)
  (S)-4-Hydroxymandelate + Acceptor <=> 4-Hydroxyphenylglyoxylate + Reduced acceptor (R04160, EC 1.1.99.31)
  Pregna-4,9(11)-diene-3,20-dione + Reduced acceptor + Oxygen <=> 9,11alpha-Epoxypregn-4-ene-3,20-dione + Acceptor + H2O (R04392, EC 1.14.99.24)
  [eIF5A-precursor]-deoxyhypusine + Reduced acceptor + Oxygen <=> Protein N6-[(R)-4-amino-2-hydroxybutyl]-L-lysine + Acceptor + H2O (R04437, EC 1.14.99.29)
  7,8-Dihydroneopterin + Acceptor <=> Neopterin + Reduced acceptor (R04622)
  7-Dehydrodesmosterol + Reduced acceptor <=> 5alpha-Cholesta-7,24-dien-3beta-ol + Acceptor (R04667)
  (S)-N-Methylcoclaurine + Oxygen + Reduced acceptor <=> 3'-Hydroxy-N-methyl-(S)-coclaurine + H2O + Acceptor (R04693, EC 1.14.18.1)
  7alpha-Hydroxytestosterone + Acceptor <=> 7alpha-Hydroxyandrost-4-ene-3,17-dione + Reduced acceptor (R04760)
  all-trans-Phytoene + Acceptor <=> all-trans-Phytofluene + Reduced acceptor (R04786, EC 1.3.5.5)
  all-trans-Phytofluene + Acceptor <=> all-trans-zeta-Carotene + Reduced acceptor (R04787, EC 1.3.5.5, 1.3.99.28)
  all-trans-zeta-Carotene + Reduced acceptor + Oxygen <=> all-trans-Neurosporene + 2 H2O + Acceptor (R04798, EC 1.3.5.6, 1.3.99.26)
  all-trans-zeta-Carotene + 2 Oxygen + 2 Reduced acceptor <=> Lycopene + 4 H2O + 2 Acceptor (R04799)
  all-trans-Neurosporene + Reduced acceptor + Oxygen <=> Lycopene + Acceptor + 2 H2O (R04800, EC 1.3.5.6, 1.3.99.26)
  beta-Zeacarotene + Oxygen + Reduced acceptor <=> gamma-Carotene + 2 H2O + Acceptor (R04803)
  4-Cholesten-7alpha,12alpha-diol-3-one + Reduced acceptor <=> 7alpha,12alpha-Dihydroxy-5alpha-cholestan-3-one + Acceptor (R04827, EC 1.3.99.5)
  N-Hydroxy-amino acid + Acceptor <=> 2-Oxoacid oxime + Reduced acceptor (R04947, EC 1.14.13.-)
  Uroporphyrinogen I + Reduced acceptor <=> Uroporphyrin I + Acceptor + 6 H+ (R04971)
  Coproporphyrinogen I + Acceptor <=> Coproporphyrin I + Reduced acceptor + 6 H+ (R04973)
  Bilirubin beta-diglucuronide + 2 H2O + 3 Reduced acceptor <=> D-Urobilinogen + 2 D-Glucuronate + 3 Acceptor (R04979, EC 3.2.1.31, 1.-.-.-)
  (3Z)-Phycocyanobilin + Acceptor <=> (3Z)-Phytochromobilin + Reduced acceptor + 2 H+ (R05040)
  6-Keto-prostaglandin F1alpha + Acceptor <=> 6-Keto-prostaglandin E1 + Reduced acceptor (R05059)
  Thromboxane B2 + Acceptor <=> 11-Dehydro-thromboxane B2 + Reduced acceptor (R05060)
  Isoquinoline + Acceptor + H2O <=> Isocarbostyril + Reduced acceptor (R05151, EC 1.3.99.16)
  Quinoline + Acceptor + H2O <=> 2(1H)-Quinolinone + Reduced acceptor (R05152, EC 1.3.99.17)
  4-Quinolinecarboxylic acid + Acceptor + H2O <=> 2-Oxo-1,2-dihydroquinoline-4-carboxylate + Reduced acceptor (R05183, EC 1.3.99.19)
  1-Chloro-2,2-bis(4'-chlorophenyl)ethylene + Reduced acceptor + 2 H+ <=> 1-Chloro-2,2-bis(4'-chlorophenyl)ethane + Acceptor (R05255)
  DDT + Reduced acceptor + Oxygen <=> cis-2,3-Dihydrodiol 1,1,1-trichloro-2,2-bis(4'-chlorophenyl)ethane + Acceptor (R05260)
  beta-Carotene + 2 Reduced acceptor + 2 Oxygen <=> Echinenone + 2 Acceptor + 3 H2O (R05345, EC 1.14.99.63)
  Parathion + 3 Reduced acceptor <=> Aminoparathion + 3 Acceptor + 2 H2O (R05346)
  Glutaryl-CoA + Acceptor <=> Glutaconyl-1-CoA + Reduced acceptor (R05579, EC 1.3.99.32)
  2,6-Dihydroxycyclohexane-1-carbonyl-CoA + Acceptor <=> 2-Hydroxy-6-oxocyclohexane-1-carbonyl-CoA + Reduced acceptor (R05583, EC 1.1.-.-)
  Cyclohexane-1-carbonyl-CoA + Acceptor <=> Cyclohex-1-ene-1-carbonyl-CoA + Reduced acceptor (R05619, EC 1.3.-.-)
  Glycine + 2 Acceptor <=> Hydrogen cyanide + CO2 + 2 Reduced acceptor (R05704, EC 1.4.99.5)
  N6-(Delta2-Isopentenyl)-adenine + H2O + Acceptor <=> Adenine + 3-Methyl-2-butenal + Reduced acceptor (R05708, EC 1.5.99.12)
  Thiophene-2-carbonyl-CoA + Reduced acceptor + Oxygen <=> 5-Hydroxythiophene-2-carbonyl-CoA + Acceptor + H2O (R05742, EC 1.14.99.35)
  Ethylbenzene + H2O + Acceptor <=> (S)-1-Phenylethanol + Reduced acceptor (R05745, EC 1.17.99.2)
  Arsenite + Acceptor <=> Arsenate ion + Reduced acceptor (R05752, EC 1.20.99.1)
  Trichloroethene + Cl- + Acceptor <=> Tetrachloroethene + Reduced acceptor (R05753, EC 1.21.99.5)
  Lactose + Acceptor <=> 3-Ketolactose + Reduced acceptor (R06219, EC 1.1.99.13)
  Cellobiose + Acceptor <=> G10590 + Reduced acceptor (R06246, EC 1.1.99.18)
  2-Hydroxy-4-isopropenylcyclohexane-1-carboxyl-CoA + Acceptor <=> 4-Isopropenyl-2-oxy-cyclohexanecarboxyl-CoA + Reduced acceptor (R06370, EC 1.1.-.-)
  (+)-(S)-Carvone + Reduced acceptor <=> (1R,4S)-Iso-dihydrocarvone + Acceptor (R06372, EC 1.3.99.25)
  (-)-Carvone + Reduced acceptor <=> (1R,4R)-Dihydrocarvone + Acceptor (R06373, EC 1.3.99.25)
  alpha-Pinene + Reduced acceptor + Oxygen <=> Myrtenol + H2O + Acceptor (R06401, EC 1.14.-.-)
  Myrtenol + Oxygen + Acceptor <=> Myrtenal + 2 H2O + Reduced acceptor (R06402, EC 1.1.-.-)
  Myrtenal + H2O + Acceptor <=> Myrtenic acid + Reduced acceptor (R06403, EC 1.2.-.-)
  Linoleate + 2 Reduced ferredoxin + Oxygen + 2 H+ <=> (6Z,9Z,12Z)-Octadecatrienoic acid + 2 Oxidized ferredoxin + 2 H2O (R07063, EC 1.14.19.46)
  2-Keto-D-gluconic acid + Acceptor <=> 2,5-Didehydro-D-gluconate + Reduced acceptor (R07153, EC 1.1.99.4)
  Pyridoxine + Acceptor <=> Isopyridoxal + Reduced acceptor (R07154, EC 1.1.99.9)
  (R)-2-Hydroxyacid + Acceptor <=> 2-Oxo acid + Reduced acceptor (R07155, EC 1.1.99.30)
  all-trans-13,14-Dihydroretinol + Acceptor <=> Retinol + Reduced acceptor (R07163, EC 1.3.99.23)
  D-Amino acid + H2O + Acceptor <=> 2-Oxo acid + Ammonia + Reduced acceptor (R07166, EC 1.4.99.6)
  Taurine + H2O + Acceptor <=> Sulfoacetaldehyde + Ammonia + Reduced acceptor (R07167, EC 1.4.99.2)
  Hydrogen + Acceptor <=> Reduced acceptor (R07182, EC 1.12.99.6)
  Cholesterol + Reduced acceptor + Oxygen <=> 25-Hydroxycholesterol + Acceptor + H2O (R07218, EC 1.14.99.38)
  3,3',5'-Triiodo-L-thyronine + Iodide + Acceptor + H+ <=> Thyroxine + Reduced acceptor (R07230, EC 1.21.99.3)
  Pyranose + Acceptor <=> 2-Dehydropyranose + Reduced acceptor (R07347, EC 1.1.99.29)
  Pyranoside + Acceptor <=> 3-Dehydropyranoside + Reduced acceptor (R07348, EC 1.1.99.29)
  (25R)-3alpha,7alpha,12alpha-Trihydroxy-5beta-cholestan-26-oyl-CoA + H2O + Acceptor <=> (24R,25R)-3alpha,7alpha,12alpha,24-Tetrahydroxy-5beta-cholestanoyl-CoA + Reduced acceptor (R07374, EC 1.17.99.3)
  Heme O + H2O + 2 Acceptor <=> Heme A + 2 Reduced acceptor (R07412, EC 1.17.99.9)
  Cathasterone + Oxygen + Reduced acceptor <=> Teasterone + H2O + Acceptor (R07431, EC 1.14.-.-)
  [Enzyme]-S-sulfanylcysteine + Adenylyl-[sulfur-carrier protein] + Reduced acceptor <=> AMP + Thiocarboxy-[sulfur-carrier protein] + [Enzyme]-cysteine + Acceptor (R07461, EC 2.8.1.11, 2.8.1.4)
  Campestanol + Oxygen + Reduced acceptor <=> 6alpha-Hydroxycampestanol + H2O + Acceptor (R07467)
  6-Hydroxypseudooxynicotine + Acceptor + H2O <=> 2,6-Dihydroxypseudooxynicotine + Reduced acceptor (R07514, EC 1.5.99.14)
  Lycopene + Reduced acceptor + Oxygen <=> 3,4-Dehydrolycopene + Acceptor + H2O (R07518, EC 1.3.99.30)
  1-Hydroxy-1,2-dihydrolycopene + Acceptor <=> 3,4-Dehydrorhodopin + Reduced acceptor (R07520, EC 1.3.99.27)
  gamma-Carotene + 2 Acceptor <=> Chlorobactene + 2 Reduced acceptor (R07541, EC 1.3.99.39)
  (3R,2'S)-Myxol 2'-alpha-L-fucoside + 2 Reduced acceptor + 2 Oxygen <=> (3S,2'S)-4-Ketomyxol 2'-alpha-L-fucoside + 2 Acceptor + 3 H2O (R07557, EC 1.14.99.64)
  beta-Carotene + 4 Acceptor <=> Isorenieratene + 4 Reduced acceptor (R07560, EC 1.3.99.39)
  Echinenone + 2 Reduced acceptor + 2 Oxygen <=> Canthaxanthin + 2 Acceptor + 3 H2O (R07563, EC 1.14.99.63)
  beta-Cryptoxanthin + 2 Reduced acceptor + 2 Oxygen <=> 3'-Hydroxyechinenone + 2 Acceptor + 3 H2O (R07564, EC 1.14.99.63)
  beta-Cryptoxanthin + 2 Reduced acceptor + 2 Oxygen <=> 3-Hydroxyechinenone + 2 Acceptor + 3 H2O (R07565, EC 1.14.99.64)
  3'-Hydroxyechinenone + 2 Reduced acceptor + 2 Oxygen <=> Phoenicoxanthin + 2 Acceptor + 3 H2O (R07566, EC 1.14.99.64)
  3-Hydroxyechinenone + 2 Reduced acceptor + 2 Oxygen <=> Phoenicoxanthin + 2 Acceptor + 3 H2O (R07567, EC 1.14.99.63)
  Zeaxanthin + 2 Reduced acceptor + 2 Oxygen <=> Adonixanthin + 2 Acceptor + 3 H2O (R07571, EC 1.14.99.64)
  Adonixanthin + 2 Reduced acceptor + 2 Oxygen <=> Astaxanthin + 2 Acceptor + 3 H2O (R07573, EC 1.14.99.64)
  Thiothece-474 + 2 Acceptor <=> Okenone + 2 Reduced acceptor (R07849, EC 1.3.99.40)
  beta-Carotene + 2 Acceptor <=> beta-Isorenieratene + 2 Reduced acceptor (R07857, EC 1.3.99.39)
  beta-Isorenieratene + 2 Acceptor <=> Isorenieratene + 2 Reduced acceptor (R07858, EC 1.3.99.39)
  (9Z,12Z,15Z)-Octadecatrienoic acid + Reduced acceptor + Oxygen <=> Stearidonic acid + Acceptor + 2 H2O (R07861, EC 1.14.19.-)
  (R)-Nicotine + Acceptor + H2O <=> (R)-6-Hydroxynicotine + Reduced acceptor (R07946, EC 1.5.99.4)
  Citronellyl-CoA + Acceptor <=> Geranoyl-CoA + Reduced acceptor (R08089, EC 1.3.99.-)
  dTDP-4-amino-4,6-dideoxy-D-glucose + S-Adenosyl-L-methionine + Reduced acceptor <=> dTDP-3-oxo-4,6-dideoxy-D-glucose + Ammonia + L-Methionine + 5'-Deoxyadenosine + Acceptor (R08583, EC 4.3.1.30)
  tRNA containing 2-thiouridine + Glycine + Folinic acid + Reduced acceptor <=> tRNA containing 5-carboxymethylaminomethyl-2-thiouridine + Tetrahydrofolate + Acceptor + H2O (R08701)
  (25S)-3alpha,7alpha,12alpha-Trihydroxy-5beta-cholestan-26-oyl-CoA + Acceptor <=> (24E)-3alpha,7alpha,12alpha-Trihydroxy-5beta-cholest-24-enoyl-CoA + Reduced acceptor (R08735, EC 1.17.99.3)
  (25S)-3alpha,7alpha-Dihydroxy-5beta-cholestanoyl-CoA + Acceptor <=> (24E)-3alpha,7alpha-Dihydroxy-5beta-cholest-24-enoyl-CoA + Reduced acceptor (R08740, EC 1.17.99.3)
  2 6-Iminocyclohexa-2,4-dienone + Acceptor <=> 2-Aminophenoxazin-3-one + Reduced acceptor (R08763, EC 1.10.3.4)
  Chloroethane + Oxygen + Reduced acceptor <=> Acetaldehyde + Hydrochloric acid + Acceptor + H2O (R09156, EC 1.14.99.39, 1.13.12.-)
  GTP + S-Adenosyl-L-methionine + Reduced acceptor <=> (8S)-3',8-Cyclo-7,8-dihydroguanosine 5'-triphosphate + 5'-Deoxyadenosine + L-Methionine + Acceptor (R09394, EC 4.1.99.22)
  D-Proline + Acceptor <=> 1-Pyrroline-2-carboxylate + Reduced acceptor (R09496, EC 1.5.99.13)
  Ammonia + Reduced acceptor + Oxygen <=> Hydroxylamine + Acceptor + H2O (R09519, EC 1.14.99.39)
  L-Sorbose + Acceptor <=> L-Sorbosone + Reduced acceptor (R09551, EC 1.1.99.32)
  all-trans-zeta-Carotene + 2 Acceptor <=> Lycopene + 2 Reduced acceptor (R09659, EC 1.3.99.26)
  4,4'-Diapolycopene + 4 Reduced acceptor + 4 Oxygen <=> 4,4'-Diapolycopenedial + 4 Acceptor + 6 H2O (R09671, EC 1.14.99.44)
  15-cis-Phytoene + 3 Acceptor <=> all-trans-Neurosporene + 3 Reduced acceptor (R09691, EC 1.3.99.28)
  15-cis-Phytoene + Acceptor <=> all-trans-Phytofluene + Reduced acceptor (R09692, EC 1.3.99.28, 1.3.99.29)
  15-cis-Phytoene + 2 Acceptor <=> all-trans-zeta-Carotene + 2 Reduced acceptor (R09693, EC 1.3.99.29)
  15-cis-Phytoene + 5 Acceptor <=> 3,4-Dehydrolycopene + 5 Reduced acceptor (R09703, EC 1.3.99.30)
  15-cis-Phytoene + 4 Acceptor <=> Lycopene + 4 Reduced acceptor (R09716, EC 1.3.99.31)
  4,4'-Diaponeurosporene + 2 Reduced acceptor + 2 Oxygen <=> 4,4'-Diaponeurosporen-4-al + 2 Acceptor + 3 H2O (R09727, EC 1.14.99.44)
  4,4'-Diaponeurosporen-4-al + Reduced acceptor + Oxygen <=> 4,4'-Diaponeurosporenic acid + Acceptor + H2O (R09728, EC 1.2.99.-)
  Androstenedione + Acceptor <=> Androsta-1,4-diene-3,17-dione + Reduced acceptor (R09884, EC 1.3.99.4)
  (+)-Larreatricin + Oxygen + Reduced acceptor <=> (+)-3'-Hydroxylarreatricin + Acceptor + H2O (R10193, EC 1.14.99.47)
  alpha-D-Ribose 1-methylphosphonate 5-phosphate + S-Adenosyl-L-methionine + Reduced acceptor <=> alpha-D-Ribose 1,2-cyclic phosphate 5-phosphate + Methane + L-Methionine + 5'-Deoxyadenosine + Acceptor (R10204, EC 4.7.1.1)
  L-Tyrosine + S-Adenosyl-L-methionine + Reduced acceptor <=> Iminoglycine + 4-Cresol + 5'-Deoxyadenosine + L-Methionine + Acceptor (R10246, EC 4.1.99.19)
  D-Glyceraldehyde + H2O + Acceptor <=> D-Glycerate + Reduced acceptor (R10324, EC 1.2.99.8)
  Dihydrourocanate + Acceptor <=> Urocanate + Reduced acceptor (R10330, EC 1.3.99.33)
  2,3-Bis-(O-phytanyl)-sn-glycerol 1-phosphate + Acceptor <=> 2,3-Bis-(O-geranylgeranyl)-sn-glycerol 1-phosphate + Reduced acceptor (R10331, EC 1.3.7.11)
  D-Glucose + Acceptor <=> D-Glucono-1,5-lactone + Reduced acceptor (R10411, EC 1.1.99.35)
  Fumitremorgin B + 2-Oxoglutarate + 2 Oxygen + Reduced acceptor <=> Verruculogen + Succinate + CO2 + H2O + Acceptor (R10445, EC 1.14.11.38)
  Heme + 5 Reduced acceptor + 4 Oxygen <=> 5-Oxo-delta-bilirubin + Fe2+ + Formaldehyde + 5 Acceptor + 4 H2O (R10468, EC 1.14.99.48)
  (S)-2-Acetolactate + Acceptor <=> Diacetyl + CO2 + Reduced acceptor (R10506)
  Heme + 5 Reduced acceptor + 4 Oxygen <=> 15-Oxo-beta-bilirubin + Fe2+ + Formaldehyde + 5 Acceptor + 4 H2O (R10510, EC 1.14.99.48)
  (R)-2-Hydroxyglutarate + Acceptor <=> 2-Oxoglutarate + Reduced acceptor (R10575, EC 1.1.99.39)
  [Ribosomal protein uS12]-L-aspartate + Sulfur donor + 2 S-Adenosyl-L-methionine + Reduced acceptor <=> [Ribosomal protein uS12]-3-methylthioaspartate + S-Adenosyl-L-homocysteine + L-Methionine + 5'-Deoxyadenosine + Acceptor (R10652, EC 2.8.4.4)
  5,6,7,8-Tetrahydromethanopterin + Acceptor <=> 7,8-Dihydromethanopterin + Reduced acceptor (R10802, EC 1.5.99.15)
  Benzoyl-CoA + Reduced acceptor <=> Cyclohexa-1,5-diene-1-carbonyl-CoA + Acceptor (R10961, EC 1.3.-.-)
  (11Z)-Hexadec-11-enoyl-CoA + Reduced acceptor + Oxygen <=> (10E,12Z)-Hexadeca-10,12-dienoyl-CoA + Acceptor + 2 H2O (R11004, EC 1.14.19.15)
  D-Arginine + Acceptor <=> Iminoarginine + Reduced acceptor (R11016, EC 1.4.99.6)
  D-Arginine + Acceptor + H2O <=> 5-Guanidino-2-oxopentanoate + Ammonia + Reduced acceptor (R11018, EC 1.4.99.6)
  S-(Hercyn-2-yl)-L-cysteine S-oxide + Reduced acceptor <=> Ergothioneine + Pyruvate + Ammonia + Acceptor (R11023, EC 4.4.1.36)
  (11Z,14Z)-Icosadienoyl-CoA + Reduced acceptor + Oxygen <=> (5Z,11Z,14Z)-Icosa-5,11,14-trienoyl-CoA + Acceptor + 2 H2O (R11057, EC 1.14.19.37)
  (11Z,14Z,17Z)-Icosatrienoyl-CoA + Reduced acceptor + Oxygen <=> (5Z,11Z,14Z,17Z)-Icosa-5,11,14,17-tetraenoyl-CoA + Acceptor + 2 H2O (R11058, EC 1.14.19.37)
  Diploptene + S-Adenosyl-L-methionine + Reduced acceptor <=> Adenosylhopane + L-Methionine + Acceptor (R11112)
  3-(Methylthio)propanoyl-CoA + Acceptor <=> 3-(Methylthio)acryloyl-CoA + Reduced acceptor (R11130, EC 1.3.99.41)
  3-Succinoylpyridine + H2O + Acceptor <=> 6-Hydroxy-3-succinoylpyridine + Reduced acceptor (R11179, EC 1.5.99.-)
  Paromamine + S-Adenosyl-L-methionine + Reduced acceptor <=> 4'-Oxolividamine + L-Methionine + 5'-Deoxyadenosine + Acceptor + H2O (R11274)
  Neamine + S-Adenosyl-L-methionine + Reduced acceptor <=> 4'-Oxonebramine + L-Methionine + 5'-Deoxyadenosine + Acceptor + H2O (R11275)
  3,6,8-Trihydroxy-2-naphthoate + Reduced acceptor + Oxygen <=> 3,6,7,8-Tetrahydroxy-2-naphthoate + Acceptor + H2O (R11387, EC 1.14.-.-)
  cis-4-Hydroxy-D-proline + Acceptor <=> 1-Pyrroline-4-hydroxy-2-carboxylate + Reduced acceptor (R11428, EC 1.5.99.-)
  S-Adenosyl-L-methionine + Cobalt-factor III + Reduced acceptor <=> S-Adenosyl-L-homocysteine + Cobalt-precorrin 4 + Acceptor (R11580, EC 2.1.1.272)
  Molybdoenzyme molybdenum cofactor + L-Cysteine + Reduced acceptor + H+ <=> Thio-molybdenum cofactor + L-Alanine + H2O + Acceptor (R11583, EC 2.8.1.9)
  ATP + Nickel-sirohydrochlorin a,c-diamide + 3 Reduced acceptor + H2O <=> ADP + Orthophosphate + 15,17(3)-Seco-F430-17(3)-acid + 3 Acceptor (R11628, EC 6.3.3.7)
  (9Z,12Z)-Hexadeca-9,12-dienoyl-CoA + Reduced acceptor + Oxygen <=> (9Z,12Z)-Hexadeca-9,12,15-trienoyl-CoA + Acceptor + 2 H2O (R11643, EC 1.14.19.13)
  Menaquinone-9 + Reduced acceptor <=> beta-Dihydromenaquinone-9 + Acceptor (R11654, EC 1.3.99.38)
  Chitin(n+m) + Reduced acceptor + Oxygen <=> [(1->4)-N-Acetyl-beta-D-glucosaminyl]n-(1->4)-N-acetyl-2-deoxy-2-amino-D-glucono-1,5-lactone + Chitin(m) + Acceptor + H2O (R11660, EC 1.14.99.53)
  Heme + 3 Reduced acceptor + 3 Oxygen <=> Mycobilin a + Fe2+ + 3 Acceptor + 3 H2O (R11741, EC 1.14.99.57)
  Heme + 3 Reduced acceptor + 3 Oxygen <=> Mycobilin b + Fe2+ + 3 Acceptor + 3 H2O (R11742, EC 1.14.99.57)
  Cellulose(n+m) + Reduced acceptor + Oxygen <=> [(1->4)-beta-D-Glucosyl]n-(1->4)-D-glucono-1,5-lactone + Cellulose(m) + Acceptor + H2O (R11745, EC 1.14.99.54)
  Cellulose(n+m) + Reduced acceptor + Oxygen <=> 4-Dehydro-beta-D-glucosyl-[(1->4)-beta-D-glucosyl]n-1 + Cellulose(m) + Acceptor + H2O (R11747, EC 1.14.99.56)
  16-Methoxy-2,3-dihydro-3-hydroxytabersonine + Acceptor <=> (3R)-3-Hydroxy-16-methoxy-1,2-didehydro-2,3-dihydrotabersonine + Reduced acceptor (R11777, EC 1.1.99.41)
  (3R)-3-Hydroxy-2,3-dihydrotabersonine + Acceptor <=> (3R)-3-Hydroxy-1,2-didehydro-2,3-dihydrotabersonine + Reduced acceptor (R11802, EC 1.1.99.41)
  Heme + 3 Reduced acceptor + 3 Oxygen <=> Biliverdin-IX-delta + CO + Fe2+ + 3 Acceptor + 3 H2O (R11816, EC 1.14.99.58)
  Heme + 3 Reduced acceptor + 3 Oxygen <=> Biliverdin-IX-beta + CO + Fe2+ + 3 Acceptor + 3 H2O (R11817, EC 1.14.99.58)
  2-(Hydroxysulfanyl)hercynine + Reduced acceptor <=> Ergothioneine + Acceptor + H2O (R11865, EC 4.4.1.36)
  Tryptamine + Reduced acceptor + Oxygen <=> 4-Hydroxytryptamine + Acceptor + H2O (R11912, EC 1.14.99.59)
  4,4'-Diapolycopen-4-al + H2O + Acceptor <=> 4,4'-Diapolycopen-4-oate + Reduced acceptor (R11913, EC 1.2.99.10)
  4,4'-Diapolycopenedial + 2 H2O + 2 Acceptor <=> 4,4'-Diapolycopene-4,4'-dioate + 2 Reduced acceptor (R11914, EC 1.2.99.10)
  Aminoimidazole ribotide + S-Adenosyl-L-methionine + Reduced acceptor <=> 5-Hydroxybenzimidazole + 5'-Deoxyadenosine + L-Methionine + Formate + Ammonia + Orthophosphate + Acceptor (R11919, EC 4.1.99.23)
  L-Glutamate + FMN + Oxygen + H2O + 3 Acceptor <=> 2-Oxoglutarate + 8-Amino-8-demethylriboflavin 5'-phosphate + CO2 + 3 Reduced acceptor (R11960, EC 2.6.1.114)
  8-Demethyl-8-formylriboflavin 5'-phosphate + H2O + Acceptor <=> 8-Carboxy-8-demethylriboflavin 5'-phosphate + Reduced acceptor (R11962, EC 2.6.1.114)
  L-Glutamate + 8-Carboxy-8-demethylriboflavin 5'-phosphate + H2O + 2 Acceptor <=> 2-Oxoglutarate + 8-Amino-8-demethylriboflavin 5'-phosphate + CO2 + 2 Reduced acceptor (R11963, EC 2.6.1.114)
  5-Methoxy-2-methyl-3-(all-trans-polyprenyl)benzene-1,4-diol + Reduced acceptor + Oxygen <=> 3-Demethylubiquinol + Acceptor + H2O (R12067, EC 1.14.99.60)
  Carotenoid beta-end group + 2 Acceptor <=> Carotenoid phi-end group + 2 Reduced acceptor (R12115, EC 1.3.99.39)
  Carotenoid beta-end group + 2 Acceptor <=> Carotenoid chi-end group + 2 Reduced acceptor (R12116, EC 1.3.99.40)
  Cyclooctat-9-en-7-ol + Reduced acceptor + Oxygen <=> Cyclooctat-9-ene-5,7-diol + Acceptor + H2O (R12177, EC 1.14.99.61)
  Cyclooctat-9-ene-5,7-diol + Reduced acceptor + Oxygen <=> Cyclooctatin + Acceptor + H2O (R12178, EC 1.14.99.62)
  Dimethylallyl diphosphate + Lycopene + Acceptor + H2O <=> Nonaflavuxanthin + Reduced acceptor + Diphosphate (R12283, EC 2.5.1.149)
  Dimethylallyl diphosphate + Nonaflavuxanthin + Acceptor + H2O <=> Flavuxanthin + Reduced acceptor + Diphosphate (R12284, EC 2.5.1.149)
  4-Chloro-L-lysine + Reduced acceptor + Oxygen <=> 2-Amino-4-chloro-4-pentenoic acid + Acceptor + Formaldehyde + Ammonia + H2O (R12408, EC 1.14.99.-)
  Protein N6,N6-dimethyl-L-lysine + 2 Acceptor + 2 H2O <=> Protein lysine + 2 Formaldehyde + 2 Reduced acceptor (R12462, EC 1.14.99.66)
  Protein N6,N6-dimethyl-L-lysine + Acceptor + H2O <=> Protein N6-methyl-L-lysine + Formaldehyde + Reduced acceptor (R12463, EC 1.14.99.66)
  Protein N6-methyl-L-lysine + Acceptor + H2O <=> Protein lysine + Formaldehyde + Reduced acceptor (R12464, EC 1.14.99.66)
  2 S-Adenosyl-L-methionine + Cytidine 5'-{[hydroxy(2-hydroxyethyl)phosphonoyl]phosphate} + Reduced acceptor <=> S-Adenosyl-L-homocysteine + 5'-Deoxyadenosine + L-Methionine + Cytidine 5'-({hydroxy[(S)-2-hydroxypropyl]phosphonoyl}phosphate) + Acceptor (R12497, EC 2.1.1.308)
  tRNA queuine + Acceptor + H2O <=> Epoxyqueuosine in tRNA + Reduced acceptor (R12500, EC 1.17.99.6)
  (S)-Limonene + H2O + Acceptor <=> (-)-Perillyl alcohol + Reduced acceptor (R12591, EC 1.17.99.8)
  (R)-Limonene + H2O + Acceptor <=> (+)-Perillyl alcohol + Reduced acceptor (R12592, EC 1.17.99.8)
  Protoporphyrinogen IX + 3 Acceptor <=> Protoporphyrin + 3 Reduced acceptor (R12605, EC 1.3.99.-)
  alpha-N-Dichloroacetyl-p-aminophenylserinol + Reduced acceptor + 2 Oxygen <=> Chloramphenicol + Acceptor + 2 H2O (R12674, EC 1.14.99.67)
  4-Aminobenzoate + Reduced acceptor + 2 Oxygen <=> 4-Nitrobenzoate + Acceptor + 2 H2O (R12675, EC 1.14.99.68)
  2-Methylthio-N6-dimethylallyladenine in tRNA + Reduced acceptor + Oxygen <=> N6-[(2E)-4-Hydroxy-3-methylbut-2-en-1-yl]-2-(methylsulfanyl)adenine in tRNA + Acceptor + H2O (R12676, EC 1.14.99.69)
  Cholest-4-en-3-one + Acceptor + H2O <=> 25-Hydroxycholest-4-en-3-one + Reduced acceptor (R12677, EC 1.17.99.10)
  3-Oxo-Delta1-steroid + Acceptor + H2O <=> Steroid 1,3-dione + Reduced acceptor (R12678, EC 1.17.99.11)
  1-Hydroxy-3-oxo-steroid + Acceptor <=> Steroid 1,3-dione + Reduced acceptor (R12680, EC 1.17.99.11)
  Heme I + Acceptor + H2O <=> Hydroxyheme I + Reduced acceptor (R12682, EC 1.17.99.9)
  Dihydro-heme d1 + Acceptor <=> Heme d1 + Reduced acceptor (R12698)
  Nopaline + H2O + Acceptor <=> L-Arginine + 2-Oxoglutarate + Reduced acceptor (R12706)
  Octopine + H2O + Acceptor <=> L-Arginine + Pyruvate + Reduced acceptor (R12707)
  Dihydroisopentenyldehydrorhodopin + Acceptor <=> Isopentenyldehydrorhodopin + Reduced acceptor (R12708, EC 1.3.99.37)
  Dihydrobisanhydrobacterioruberin + Acceptor <=> Bisanhydrobacterioruberin + Reduced acceptor (R12709, EC 1.3.99.37)
  C-Terminal [mycofactocin precursor peptide]-glycyl-3-amino-5-[(4-hydroxyphenyl)methyl]-4,4-dimethylpyrrolidin-2-one + 5'-Deoxyadenosine + L-Methionine + Acceptor <=> C-Terminal [mycofactocin precursor peptide]-glycyl-L-valyl-4-[2-aminoethenyl]phenol + S-Adenosyl-L-methionine + Reduced acceptor (R12750, EC 4.1.99.26)
  2 S-Adenosyl-L-methionine + Protein-L-arginine + Reduced acceptor <=> S-Adenosyl-L-homocysteine + L-Methionine + 5'-Deoxyadenosine + Protein-(5S)-C-methyl-L-arginine + Acceptor (R12788, EC 2.1.1.379)
  2 2,3-Bis-(O-phytanyl)-sn-glycero-phospholipid + 4 S-Adenosyl-L-methionine + 2 Reduced acceptor <=> Glycerol dibiphytanyl glycerol tetraether phospholipid + 4 L-Methionine + 4 5'-Deoxyadenosine + 2 Acceptor (R13130, EC 1.21.98.5)
  2,3-Bis-(O-phytanyl)-sn-glycero-phospholipid + 2 S-Adenosyl-L-methionine + Reduced acceptor <=> Macrocyclic archaeol phospholipid + 2 L-Methionine + 2 5'-Deoxyadenosine + Acceptor (R13131, EC 1.21.98.5)
  Gentamicin X2 + 2 S-Adenosyl-L-methionine + Reduced acceptor <=> Antibiotic G-418 + 5'-Deoxyadenosine + L-Methionine + S-Adenosyl-L-homocysteine + Acceptor (R13180, EC 2.1.1.390)
  Vitamin B12 + Reduced acceptor <=> Cob(I)alamin + Acceptor (R13183, EC 2.1.1.308, 2.1.1.326)
  (2R,3R,5R)-2-(S-Pantetheinyl)-carbapenam-3-carboxylate + 2 S-Adenosyl-L-methionine + Reduced acceptor <=> (2R,3R,5S,6R)-6-(Methyl)-2-(S-pantetheinyl)-carbapenam-3-carboxylate + S-Adenosyl-L-homocysteine + 5'-Deoxyadenosine + L-Methionine + Acceptor (R13357, EC 2.1.1.394)
  (2R,3R,5S,6R)-6-(Methyl)-2-(S-pantetheinyl)-carbapenam-3-carboxylate + 2 S-Adenosyl-L-methionine + Reduced acceptor <=> (2R,3R,5S,6R)-6-(Ethyl)-2-(S-pantetheinyl)-carbapenam-3-carboxylate + S-Adenosyl-L-homocysteine + 5'-Deoxyadenosine + L-Methionine + Acceptor (R13358, EC 2.1.1.394)
  S-Adenosyl-L-methionine + Reduced acceptor <=> 5'-Deoxyadenosin-5'-yl radical + L-Methionine + Acceptor (R13373, EC 5.3.99.13)
  5'-Deoxyadenosin-5'-yl radical + dAMP + Acceptor <=> 4'-Phospho-dehydrooxetanocin + 5'-Deoxyadenosine + Reduced acceptor (R13374, EC 5.3.99.13)
  2 S-Adenosyl-L-methionine + N-Acetyldemethylphosphinothricin + Reduced acceptor <=> S-Adenosyl-L-homocysteine + 5'-Deoxyadenosine + L-Methionine + N-Acetylphosphinothricin + Acceptor (R13411, EC 2.1.1.326)
  2 S-Adenosyl-L-methionine + N-Acetyldemethylphosphinothricin tripeptide + Reduced acceptor <=> S-Adenosyl-L-homocysteine + 5'-Deoxyadenosine + L-Methionine + N-Acetylbialaphos + Acceptor (R13413, EC 2.1.1.326)
  N-Monomethyl-2-aminoethylphosphonate + Acceptor + H2O <=> Phosphonoacetaldehyde + Methylamine + Reduced acceptor (R13438, EC 1.5.99.16)
  2-Polyprenylphenol + Prephenate + Acceptor <=> 2-Polyprenyl-6-hydroxyphenol + Phenylpyruvate + CO2 + Reduced acceptor (R13439, EC 1.97.1.15)
  2-Polyprenyl-6-methoxyphenol + Prephenate + Acceptor <=> 2-Methoxy-6-all-trans-polyprenyl-1,4-benzoquinol + Phenylpyruvate + CO2 + Reduced acceptor (R13440, EC 1.97.1.15)
  5-Methoxy-2-methyl-3-(all-trans-polyprenyl)benzene-1,4-diol + Prephenate + Acceptor <=> 3-Demethylubiquinol + Phenylpyruvate + CO2 + Reduced acceptor (R13441, EC 1.97.1.15)
  (25S)-3-Oxocholest-4-en-26-oyl-CoA + Acceptor <=> 3-Oxocholest-4,24-dien-26-oyl-CoA + Reduced acceptor (R13463, EC 1.3.99.-)
  3-Oxochol-4-en-24-oyl-CoA + Acceptor <=> 3-Oxochol-4,22-dien-24-oyl-CoA + Reduced acceptor (R13468, EC 1.3.99.-)
  3-Oxopregnene-20-carboxyl-CoA + Acceptor <=> 3-Oxo-4,17-pregnadiene-20-carboxyl-CoA + Reduced acceptor (R13472)
  3-[(3aS,4S,5R,7aS)-5-Hydroxy-7a-methyl-1-oxooctahydro-1H-inden-4-yl]propanoyl-CoA + Acceptor <=> (2E)-3-[(3aS,4S,5R,7aS)-5-Hydroxy-7a-methyl-1-oxooctahydro-1H-inden-4-yl]prop-2-enoyl-CoA + Reduced acceptor (R13476, EC 1.3.99.-)
  7-Carboxy-4-methyl-5-oxoheptanoyl-CoA + Acceptor <=> (2E)-7-Carboxy-4-methyl-5-oxohept-2-enoyl-CoA + Reduced acceptor (R13484, EC 1.3.99.-)
  [Protein]-L-cysteine + Pyridinium-3,5-biscarboxylic acid mononucleotide + ATP + Reduced acceptor <=> [Protein]-L-cysteine + Pyridinium-3-carboxy-5-thiocarboxylic acid mononucleotide + AMP + Diphosphate + Acceptor (R13530, EC 4.4.1.45)
  [Protein]-L-cysteine + 5-Carboxy-1-(5-O-phospho-beta-D-ribofuranosyl)pyridin-1-ium-3-carbonyl adenylate + Reduced acceptor <=> [Protein]-L-cysteine + Pyridinium-3-carboxy-5-thiocarboxylic acid mononucleotide + AMP + Acceptor (R13531, EC 4.4.1.45)
  [Protein]-L-cysteine + Pyridinium-3-carboxy-5-thiocarboxylic acid mononucleotide + ATP + Reduced acceptor <=> [Protein]-L-cysteine + Pyridinium-3,5-bisthiocarboxylate mononucleotide + AMP + Diphosphate + Acceptor (R13532, EC 4.4.1.45)
  [Protein]-L-cysteine + 1-(5-O-Phospho-beta-D-ribofuranosyl)-5-(sulfanylcarbonyl)pyridin-1-ium-3-carbonyl adenylate + Reduced acceptor <=> [Protein]-L-cysteine + Pyridinium-3,5-bisthiocarboxylate mononucleotide + AMP + Acceptor (R13533, EC 4.4.1.45)

[Comment]
  Generic compound in reaction hierarchy

[Cross-references]
  PubChem: 3330
  ChEBI: 15339
